MNXR173721: ethanol:quinone oxidoreductase

Reaction: ethanol + ubiquinone-2 = ubiquinol-2 + acetaldehyde
Mass and charge balanced.
Compounds:
- ethanol (MNXM1108092; chebi:16236), C2H6O, charge 0, SMILES CCO
- ubiquinone-2 (MNXM723089; chebi:46372), C19H26O4, charge 0, SMILES COC1=C(OC)C(=O)C(C/C=C(\C)CCC=C(C)C)=C(C)C1=O
- ubiquinol-2 (MNXM13204; chebi:167578), C19H28O4, charge 0, SMILES COC1=C(O)C(C)=C(C/C=C(\C)CCC=C(C)C)C(O)=C1OC
- acetaldehyde (MNXM75; chebi:15343), C2H4O, charge 0, SMILES CC=O
EC numbers: 1.1.5.5 (alcohol dehydrogenase (quinone))

The same reaction in each source database:
- ModelSEED rxn16323 (ethanol:quinone oxidoreductase; R09479): Ethanol + Q = Acetaldehyde + QH2
